Curated chemical-gene interactions, Comparative Toxicogenomics Database
Organism: Rattus norvegicus

Interactions in context:
- GSTA2 protein affects the metabolism of [the compound analog co-treated with Glutathione] (PMID 8973562)
- GSTM1 protein affects the metabolism of [the compound analog co-treated with Glutathione] (PMID 8973562)
- GSTM2 protein affects the metabolism of [the compound analog co-treated with Glutathione] (PMID 8973562)
- GSTP1 protein affects the metabolism of [the compound analog co-treated with Glutathione] (PMID 8973562)

Compound: 4-chloronitrobenzene (MeSH C010407)
